FBXW2 (F-box and WD repeat domain containing 2)
Signalling relations curated in SPIKE. Organism: Homo sapiens.

- Interacts with: CUL1 [PMID 14603323]; SKP1 (IP) [PMID 10531035, 15070733, 16189514]